Protein: Nos3 (nitric oxide synthase 3)
Species: Rattus norvegicus
Database: PhosphoSitePlus regulatory sites
Protein type: Amino Acid Metabolism - arginine and proline; EC 1.14.13.39; Oxidoreductase
UniProt: Q62600

Modified sites with a known effect (3):
- T494 phosphorylation: TGITRKKtFKEVANA | function: enzymatic activity, inhibited | PMID 10025949; 17376767; 34389653; 35954193; 36345832
- S1176 phosphorylation: TSRIRTQsFSLQERQ | function: activity, induced; enzymatic activity, induced | process: signaling pathway regulation | note: quercetin and myricetin-induced cardioprtection signaling; NO/cGMP signaling | PMID 10025949; 20096547; 24577062; 25402275; 33162896; 33772737; 35954193; 36345832
- S1178 phosphorylation: RIRTQSFsLQERQLR | function: enzymatic activity, induced | PMID 17376767
